# bis(5'-adenosyl)-triphosphatase
EC 3.6.1.29
Class: Hydrolases > Acting on acid anhydrides > In phosphorus-containing anhydrides
Systematic name: P1,P3-bis(5'-adenosyl)-triphosphate adenylohydrolase
Also called: dinucleosidetriphosphatase; diadenosine 5,5-P1,P3-triphosphatase; 1-P,3-P-bis(5'-adenosyl)-triphosphate adenylohydrolase

## Reaction
- P1,P3-bis(5'-adenosyl) triphosphate + H2O = ADP + AMP

## Reactions in KEGG
- P1,P3-Bis(5'-adenosyl) triphosphate + H2O <=> ADP + AMP (R00187)

## Substrates
- P1,P3-bis(5'-adenosyl) triphosphate; H2O

## Products
- ADP; AMP

## Pathways
- Purine metabolism (map00230)
- Metabolic pathways (map01100)

## Orthologs
- bis(5'-adenosyl)-triphosphatase (FHIT, K01522): human FHIT; budding yeast HNT2; Arabidopsis FHIT
- ectonucleotide pyrophosphatase/phosphodiesterase family member 4 (ENPP4, K18424): human ENPP4

## History
- EC 3.6.1.29 created 1978

## References
- Jakubowski H and Guranowski A. Enzymes hydrolyzing ApppA and/or AppppA in higher plants. Purification and some properties of diadenosine triphosphatase, diadenosine tetraphosphatase, and phosphodiesterase from yellow lupin (Lupinus luteus) seeds. J Biol Chem 258:9982-9 (1983) PMID:6309793
- Sillero MA et al. Dinucleosidetriphosphatase from rat liver. Purification and properties. Eur J Biochem 76:331-7 (1977) PMID:196848
